Pathway figure: Manganese-enriched nanoboron agent amplifies BNCT efficacy via pyroptosis-mediated immune activation and STING pathway synergy​
Paper: Manganese-enriched nanoboron agent amplifies BNCT efficacy via pyroptosis-mediated immune activation and STING pathway synergy​. Zhicheng Zhang, et al. J Nanobiotechnology. 2026;24(NA). PMC12837054, F1

Caption: Schematic Illustration of the BSA-BPA-MnO2 for Cancer Immunotherapy: (a) Procedure for the Preparation of BSA-BPA-MnO2 and the pH-Activatable Release in Tumor Tissue and (b) Therapeutic Mechanism of BSA-BPA-MnO2 via BNCT Inducing ICD and STING Pathway Activation
